Hormone signaling
KEGG reference pathway map04081
Class: Environmental Information Processing > Signaling molecules and interaction

[Interactions and regulation]
  TRH activates TRHR.
  TRHR activates GNAQ group (GNAQ, GNA11, GNA14, GNA15, GNB1, GNB2, GNB3, GNB4, GNB5, GNG2, GNG3, GNG4, GNG5, GNG7, GNG8, GNG10, GNG11, GNG12, GNG13, GNGT1, GNGT2).
  GNAQ group activates PLCB.
  NPPA activates NPR1 and NPR3.
  NPR1 activates 3',5'-Cyclic GMP.
  3',5'-Cyclic GMP activates PRKG1/PRKG2.
  NPR3 activates GNAI group (GNAI, GNAO, GNB1, GNB2, GNB3, GNB4, GNB5, GNG2, GNG3, GNG4, GNG5, GNG7, GNG8, GNG10, GNG11, GNG12, GNG13, GNGT1, GNGT2).
  GNAI group inhibits ADCY1 group (ADCY1, ADCY2, ADCY3, ADCY4, ADCY5, ADCY6, ADCY7, ADCY8, ADCY9).
  ADCY1 group activates 3',5'-Cyclic AMP.
  3',5'-Cyclic AMP activates PKA.
  Urodilatin activates NPR3 and NPR1.
  GHRH activates GHRHR.
  GHRHR activates GNAS group (GNAS, GNB1, GNB2, GNB3, GNB4, GNB5, GNG2, GNG3, GNG4, GNG5, GNG7, GNG8, GNG10, GNG11, GNG12, GNG13, GNGT1, GNGT2).
  GNAS group activates ADCY1 group.
  SST activates SSTR1 group (SSTR1, SSTR2, SSTR3, SSTR4, SSTR5).
  SSTR1 group activates GNAI group.
  GNRH activates GNRHR.
  GNRHR activates GNAQ group and GNAS group.
  CRH/UCN/UCN2_3 activates CRHR1/CRHR2.
  CRHR1/CRHR2 activates GNAQ group, GNAI group and GNAS group.
  NPPB activates NPR1 and NPR3.
  NPPC activates NPR2 and NPR3.
  NPR2 activates 3',5'-Cyclic GMP.
  L-Noradrenaline/L-Adrenaline activates ADRA1A/ADRA1B/ADRA1D, ADRA2A/ADRA2B/ADRA2C and ADRB1/ADRB2/ADRB3.
  ADRB1/ADRB2/ADRB3 activates GNAS group and GNAI group.
  ADRA2A/ADRA2B/ADRA2C activates GNAI group.
  ADRA1A/ADRA1B/ADRA1D activates GNAQ group.
  HCRT activates HCRTR1/HCRTR2.
  HCRTR1/HCRTR2 activates GNAQ group and GNAS group.
  PRH activates PRLHR.
  PRLHR activates GNAQ group and GNAI group.
  AGT activates AGTR1 and AGTR2.
  AGTR2 activates GNAI group.
  GNAI group activates NOS1.
  AGTR1 activates GNAQ group.
  HAMP inhibits SLC40A1.
  Dopamine activates DRD1/DRD5, DRD2/DRD3/DRD4 and the complex of DRD1 + DRD2.
  DRD2/DRD3/DRD4 activates GNAI group.
  DRD1/DRD5 activates GNAS group.
  DRD1 activates GNAQ group.
  DRD1 binds DRD2.
  PMCH activates MCHR1/MCHR2.
  MCHR1/MCHR2 activates GNAQ group and GNAI group.
  OXT activates OXTR.
  OXTR activates GNAQ group.
  AVP activates AVPR1A/AVPR1B and AVPR2.
  AVPR2 activates GNAQ group.
  AVPR1A/AVPR1B activates GNAS group.
  IGF1/IGF2 activates IGF1R.
  IGF1R activates IRS1 group (IRS1, IRS2, IRS3, IRS4).
  IRS1 group activates PIK3CA_B_D/PIK3R1_2_3.
  INS activates INSR.
  INSR activates IRS1 group.
  GCG activates GCGR.
  GCGR activates GNAS group and GNAQ group.
  PENK/PDYN/PNOC activates OPRD1 group (OPRD1, OPRK1, OPRM1, OPRL1).
  OPRD1 group activates GNAQ group and GNAI group.
  TSHB/CGA activates TSHR.
  TSHR activates GNAS group and GNAQ group.
  GH activates GHR.
  GHR activates JAK2.
  JAK2 activates STAT5A/STAT5B.
  beta-Endorphin activates OPRD1 group.
  IAPP activates CALCR group (CALCR, RAMP1, RAMP2, RAMP3).
  CALCR group activates GNAS group.
  EPO activates EPOR.
  EPOR activates JAK2.
  GHRL activates GHSR.
  GHSR activates GNAS group and GNAQ group.
  FSHB/CGA activates FSHR.
  FSHR activates GNAS group.
  3',5'-Cyclic AMP activates RAPGEF3/RAPGEF4.
  LHB/CGA activates LHCGR.
  LHCGR activates GNAS group and GNAQ group.
  alpha-Melanotropin/beta-Melanotropin/gamma-Melanotropin activates MC1R group (MC1R, MC2R, MC3R, MC4R, MC5R).
  MC1R group activates GNAS group, GNAI group and GNAQ group.
  Corticotropin activates MC1R group.
  GAST activates CCKBR.
  CCKBR activates GNAQ group and GNA12 group (GNA12, GNA13, GNB1, GNB2, GNB3, GNB4, GNB5, GNG2, GNG3, GNG4, GNG5, GNG7, GNG8, GNG10, GNG11, GNG12, GNG13, GNGT1, GNGT2).
  GNA12 group activates RHOA.
  GUCA2 activates GUCY2C.
  GUCY2C activates 3',5'-Cyclic GMP.
  CCK activates CCKAR/CCKBR.
  CCKAR/CCKBR activates GNAQ group and GNA12 group.
  GIP activates GIPR.
  GIPR activates GNAS group.
  PRL activates PRLR.
  PRLR activates JAK2.
  JAK2 activates STAT3/STAT5A/STAT5B.
  Triiodothyronine activates THRA/THRB.
  VIP activates VIPR1/VIPR2.
  VIPR1/VIPR2 activates GNAS group, GNAI group and GNAQ group.
  Glucagon-like peptide 1 activates GLP1R.
  GLP1R activates GNAS group and GNAQ group.
  CALC activates CALCR.
  CALCR activates GNAS group, GNAI group and GNAQ group.
  Triiodothyronine activates ITGAV/ITGB3.
  ITGAV/ITGB3 activates PLCB and SRC.
  Thyroxine activates ITGAV/ITGB3.
  Calcitonin gene-related peptide 1/Calcitonin gene-related peptide 2 activates CALCR.
  MLN activates MLNR.
  AMH activates AMHR2.
  AMHR2 activates SMAD1/SMAD5/SMAD9.
  AMHR2 binds ACVR1/BMPR1A/BMPR1B.
  SMAD1/SMAD5/SMAD9 activates SMAD4.
  Estradiol-17beta activates ESR1/ESR2 and GPER1.
  GPER1 activates GNAS group.
  ESR1/ESR2 activates SRC.
  SRC activates PIK3CA_B_D/PIK3R1_2_3.
  PTH activates PTH1R.
  PTH1R activates GNAQ group and GNAS group.
  PTHLH activates PTH1R.
  ADIPOQ activates ADIPOR.
  ADIPOR activates APPL1.
  APPL1 activates STK11.
  LEP activates LEPR.
  LEPR activates JAK2.
  THPO activates TPOR.
  TPOR activates JAK2.

[Orthologs on the map]
  phosphatidylinositol-4,5-bisphosphate 3-kinase catalytic subunit alpha/beta/delta (PIK3CA_B_D, K00922) [EC 2.7.1.153]: human PIK3CA, PIK3CB, PIK3CD, PIK3CG
  type I thyroxine 5'-deiodinase (DIO1, K01562) [EC 1.21.99.4]: human DIO1
  phosphoinositide-3-kinase regulatory subunit alpha/beta/delta (PIK3R1_2_3, K02649): human P3R3URF-PIK3R3, PIK3R5, PIK3R1, PIK3R2, PIK3R3
  adrenergic receptor alpha-1A (ADRA1A, K04135): human ADRA1A
  adrenergic receptor alpha-1B (ADRA1B, K04136): human ADRA1B
  adrenergic receptor alpha-1D (ADRA1D, K04137): human ADRA1D
  adrenergic receptor alpha-2A (ADRA2A, K04138): human ADRA2A
  adrenergic receptor alpha-2B (ADRA2B, K04139): human ADRA2B
  adrenergic receptor alpha-2C (ADRA2C, K04140): human ADRA2C
  adrenergic receptor beta-1 (ADRB1, K04141): human ADRB1
  adrenergic receptor beta-2 (ADRB2, K04142): human ADRB2
  adrenergic receptor beta-3 (ADRB3, K04143): human ADRB3
  dopamine receptor D1 (DRD1, K04144): human DRD1
  dopamine receptor D2 (DRD2, K04145): human DRD2
  dopamine receptor D3 (DRD3, K04146): human DRD3
  dopamine receptor D4 (DRD4, K04147): human DRD4
  angiotensin II receptor type 1 (AGTR1, K04166): human AGTR1
  angiotensin II receptor type 2 (AGTR2, K04167): human AGTR2
  cholecystokinin A receptor (CCKAR, K04194): human CCKAR
  cholecystokinin B receptor (CCKBR, K04195): human CCKBR
  melanocortin 1 receptor (MC1R, K04199): human MC1R
  melanocortin 2 receptor (MC2R, K04200): human MC2R
  melanocortin 3 receptor (MC3R, K04201): human MC3R
  melanocortin 4 receptor (MC4R, K04202): human MC4R
  melanocortin 5 receptor (MC5R, K04203): human MC5R
  delta-type opioid receptor (OPRD1, K04213): human OPRD1
  kappa-type opioid receptor (OPRK1, K04214): human OPRK1
  mu-type opioid receptor (OPRM1, K04215): human OPRM1
  nociceptin receptor (OPRL1, K04216): human OPRL1
  somatostatin receptor 1 (SSTR1, K04217): human SSTR1
  somatostatin receptor 2 (SSTR2, K04218): human SSTR2
  somatostatin receptor 3 (SSTR3, K04219): human SSTR3
  somatostatin receptor 4 (SSTR4, K04220): human SSTR4
  somatostatin receptor 5 (SSTR5, K04221): human SSTR5
  arginine vasopressin receptor 1A (AVPR1A, K04226): human AVPR1A
  arginine vasopressin receptor 1B (AVPR1B, K04227): human AVPR1B
  arginine vasopressin receptor 2 (AVPR2, K04228): human AVPR2
  oxytocin receptor (OXTR, K04229): human OXTR
  hypocretin (orexin) receptor 1 (HCRTR1, K04238): human HCRTR1
  hypocretin (orexin) receptor 2 (HCRTR2, K04239): human HCRTR2
  G-protein coupled estrogen receptor 1 (GPER1, GPR30, K04246): human GPER1
  follicle stimulating hormone receptor (FSHR, K04247): human FSHR
  lutropin-choriogonadotropic hormone receptor (LHCGR, K04248): human LHCGR
  thyrotropin receptor (TSHR, K04249): human TSHR
  gonadotropin-releasing hormone receptor (GNRHR, K04280): human GNRHR
  thyrotropin-releasing hormone receptor (TRHR, K04282): human TRHR
  growth hormone secretagogue receptor (GHSR, K04284): human GHSR
  prolactin releasing hormone receptor (PRLHR, GPR10, K04314): human PRLHR
  melanin-concentrating hormone receptor 1 (MCHR1, K04320): human MCHR1
  protein kinase A (PKA, K04345) [EC 2.7.11.11]: human PRKACA, PRKACB, PRKACG, PRKX; budding yeast TPK1, TPK3, TPK2
  guanine nucleotide-binding protein subunit alpha-12 (GNA12, K04346): human GNA12
  guanine nucleotide-binding protein G(I)/G(S)/G(O) subunit gamma-12 (GNG12, K04347): human GNG12, 648044
  Rap guanine nucleotide exchange factor 4 (RAPGEF4, EPAC2, K04351): human RAPGEF4
  Janus kinase 2 (JAK2, K04447) [EC 2.7.10.2]: human JAK2
  mothers against decapentaplegic homolog 4 (SMAD4, K04501): human SMAD4
  Ras homolog gene family, member A (RHOA, K04513): human RHOA; budding yeast RHO1
  insulin (INS, K04526): human INS
  insulin receptor (INSR, CD220, K04527) [EC 2.7.10.1]: human INSR
  guanine nucleotide-binding protein G(o) subunit alpha (GNAO, G-ALPHA-O, K04534): human GNAO1
  guanine nucleotide-binding protein G(I)/G(S)/G(T) subunit beta-1 (GNB1, K04536): human GNB1; budding yeast STE4
  guanine nucleotide-binding protein G(I)/G(S)/G(T) subunit beta-2 (GNB2, K04537): human GNB2
  guanine nucleotide-binding protein subunit beta-4 (GNB4, K04538): human GNB4
  guanine nucleotide-binding protein subunit beta-5 (GNB5, K04539): human GNB5
  guanine nucleotide-binding protein G(I)/G(S)/G(O) subunit gamma-3 (GNG3, K04540): human GNG3
  guanine nucleotide-binding protein G(I)/G(S)/G(O) subunit gamma-4 (GNG4, K04541): human GNG4
  guanine nucleotide-binding protein G(I)/G(S)/G(O) subunit gamma-5 (GNG5, K04542): human GNG5
  guanine nucleotide-binding protein G(I)/G(S)/G(O) subunit gamma-7 (GNG7, K04543): human GNG7
  guanine nucleotide-binding protein G(I)/G(S)/G(O) subunit gamma-8 (GNG8, K04544): human GNG8
  guanine nucleotide-binding protein G(I)/G(S)/G(O) subunit gamma-10 (GNG10, K04545): human GNG10
  guanine nucleotide-binding protein G(I)/G(S)/G(O) subunit gamma-11 (GNG11, K04546): human GNG11
  guanine nucleotide-binding protein G(I)/G(S)/G(O) subunit gamma-13 (GNG13, K04547): human GNG13
  guanine nucleotide-binding protein G(T) subunit gamma-T1 (GNGT1, K04548): human GNGT1
  guanine nucleotide-binding protein G(I)/G(S)/G(O) subunit gamma-T2 (GNGT2, K04549): human GNGT2
  calcitonin receptor (CALCR, K04576): human CALCR
  corticotropin releasing hormone receptor 1 (CRHR1, K04578): human CRHR1
  corticotropin releasing hormone receptor 2 (CRHR2, K04579): human CRHR2
  gastric inhibitory polypeptide receptor (GIPR, K04580): human GIPR
  glucagon-like peptide 1 receptor (GLP1R, K04581): human GLP1R
  glucagon receptor (GCGR, K04583): human GCGR
  growth hormone releasing hormone receptor (GHRHR, K04584): human GHRHR
  parathyroid hormone receptor 1 (PTH1R, PTHR1, K04585): human PTH1R
  vasoactive intestinal peptide receptor 1 (VIPR1, K04589): human VIPR1
  vasoactive intestinal peptide receptor 2 (VIPR2, K04590): human VIPR2
  guanine nucleotide-binding protein G(i) subunit alpha (GNAI, K04630): human GNAI1, GNAI2, GNAI3; budding yeast GPA2
  guanine nucleotide-binding protein G(s) subunit alpha (GNAS, K04632): human GNAS
  guanine nucleotide-binding protein G(q) subunit alpha (GNAQ, K04634): human GNAQ
  guanine nucleotide-binding protein subunit alpha-11 (GNA11, K04635): human GNA11
  guanine nucleotide-binding protein subunit alpha-14 (GNA14, K04636): human GNA14
  guanine nucleotide-binding protein subunit alpha-15 (GNA15, K04637): human GNA15
  guanine nucleotide-binding protein subunit alpha-13 (GNA13, K04639): human GNA13
  anti-mullerian hormone (AMH, K04665): human AMH
  anti-mullerian hormone receptor type-2 (AMHR2, K04672) [EC 2.7.11.30]: human AMHR2
  bone morphogenetic protein receptor type-1A (BMPR1A, ALK3, K04673) [EC 2.7.11.30]: human BMPR1A
  activin receptor type-1 (ACVR1, ALK2, K04675) [EC 2.7.11.30]: human ACVR1
  mothers against decapentaplegic homolog 1 (SMAD1, K04676): human SMAD1
  signal transducer and activator of transcription 3 (STAT3, K04692): human STAT3
  melanin-concentrating hormone receptor 2 (MCHR2, K05054): human MCHR2
  leptin receptor (LEPR, CD295, K05062): human LEPR
  erythropoietin receptor (EPOR, K05079): human EPOR
  growth hormone receptor (GHR, K05080): human GHR
  prolactin receptor (PRLR, K05081): human PRLR
  thrombopoietin receptor (TPOR, MPL, K05082): human MPL
  insulin-like growth factor 1 receptor (IGF1R, CD221, K05087) [EC 2.7.10.1]: human IGF1R
  cholecystokinin (CCK, K05226): human CCK
  proopiomelanocortin (POMC, K05228): human POMC
  pro-melanin-concentrating hormone (PMCH, K05229): human PMCH
  somatostatin (SST, K05237): human SST
  arginine vasopressin (AVP, K05242): human AVP
  oxytocin-neurophysin 1 (OXT, K05243): human OXT
  hypocretin (orexin) neuropeptide (HCRT, K05246): human HCRT
  follitropin subunit beta (FSHB, K05250): human FSHB
  thyrotropin subunit beta (TSHB, K05251): human TSHB
  gonadotropin-releasing hormone (GNRH, K05252): human GNRH1, GNRH2
  thyrotropin-releasing hormone (TRH, K05253): human TRH
  ghrelin (GHRL, K05254): human GHRL
  corticotropin-releasing hormone (CRH, K05256): human CRH
  urocortin 2/3 (UCN2_3, K05257): human UCN3, UCN2
  gastric inhibitory polypeptide (GIP, K05258): human GIP
  glucagon (GCG, K05259): human GCG
  growth hormone-releasing hormone (GHRH, K05260): human GHRH
  parathyroid hormone (PTH, K05261): human PTH
  vasoactive intestinal peptide (VIP, K05264): human VIP
  motilin (MLN, K05265): human MLN
  motilin receptor (MLNR, K05266): human MLNR
  prolactin-releasing peptide (PRH, K05269): human PRLH
  leptin (LEP, K05424): human LEP
  erythropoietin (EPO, K05437): human EPO
  growth hormone (GH, K05438): human CSH1, CSH2, CSHL1, GH1, GH2
  prolactin (PRL, K05439): human PRL
  insulin-like growth factor 1 (IGF1, K05459): human IGF1
  thyroid hormone receptor alpha (THRA, NR1A1, K05547): human THRA
  tyrosine-protein kinase Src (SRC, K05704) [EC 2.7.10.2]: human SRC
  dopamine receptor D5 (DRD5, K05840): human DRD5
  phosphatidylinositol phospholipase C, beta (PLCB, K05858) [EC 3.1.4.11]: human PLCB1, PLCB2, PLCB3, PLCB4
  integrin alpha V (ITGAV, CD51, K06487): human ITGAV
  integrin beta 3 (ITGB3, CD61, K06493): human ITGB3
  thrombopoietin (THPO, K06854): human THPO
  insulin receptor substrate 2 (IRS2, K07187): human IRS2
  adiponectin (ADIPOQ, ACDC, K07296): human ADIPOQ
  adiponectin receptor (ADIPOR, PAQR1, K07297): human ADIPOR1, ADIPOR2; budding yeast IZH1, IZH3, IZH2, IZH4
  serine/threonine-protein kinase 11 (STK11, LKB1, K07298) [EC 2.7.11.1]: human STK11
  cGMP-dependent protein kinase 1 (PRKG1, K07376) [EC 2.7.11.12]: human PRKG1, PRKG2
  guanine nucleotide-binding protein G(I)/G(S)/G(T) subunit beta-3 (GNB3, K07825): human GNB3
  guanine nucleotide-binding protein G(I)/G(S)/G(O) subunit gamma-2 (GNG2, K07826): human GNG2
  Rap guanine nucleotide exchange factor 3 (RAPGEF3, EPAC1, K08014): human RAPGEF3
  islet amyloid polypeptide (IAPP, K08039): human IAPP
  adenylate cyclase 1 (ADCY1, K08041) [EC 4.6.1.1]: human ADCY1
  adenylate cyclase 2 (ADCY2, K08042) [EC 4.6.1.1]: human ADCY2
  adenylate cyclase 3 (ADCY3, K08043) [EC 4.6.1.1]: human ADCY3
  adenylate cyclase 4 (ADCY4, K08044) [EC 4.6.1.1]: human ADCY4
  adenylate cyclase 5 (ADCY5, K08045) [EC 4.6.1.1]: human ADCY5
  adenylate cyclase 6 (ADCY6, K08046) [EC 4.6.1.1]: human ADCY6
  adenylate cyclase 7 (ADCY7, K08047) [EC 4.6.1.1]: human ADCY7
  adenylate cyclase 8 (ADCY8, K08048) [EC 4.6.1.1]: human ADCY8
  adenylate cyclase 9 (ADCY9, K08049) [EC 4.6.1.1]: human ADCY9
  MFS transporter, MCT family, solute carrier family 16 (monocarboxylic acid transporters), member 10 (SLC16A10, K08187): human SLC16A10
  MFS transporter, MCT family, solute carrier family 16 (monocarboxylic acid transporters), member 2 (SLC16A2, K08231): human SLC16A2
  thyroid hormone receptor beta (THRB, NR1A2, K08362): human THRB
  receptor activity modifying protein 1 (RAMP1, K08447): human RAMP1
  receptor activity modifying protein 2 (RAMP2, K08448): human RAMP2
  receptor activity modifying protein 3 (RAMP3, K08449): human RAMP3
  lutropin subunit beta (LHB, K08521): human LHB
  glycoprotein hormones alpha chain (CGA, K08522): human CGA
  estrogen receptor alpha (ESR1, NR3A1, K08550): human ESR1
  estrogen receptor beta (ESR2, NR3A2, K08551): human ESR2
  DCC-interacting protein 13 alpha (APPL1, DIP13A, K08733): human APPL1
  solute carrier organic anion transporter family, member 1C (SLCO1C, K08747): human SLCO1C1
  angiotensinogen (AGT, SERPINA8, K09821): human AGT
  signal transducer and activator of transcription 5A (STAT5A, K11223): human STAT5A
  signal transducer and activator of transcription 5B (STAT5B, K11224): human STAT5B
  heat-stable enterotoxin receptor (GUCY2C, K12320) [EC 4.6.1.2]: human GUCY2C
  atrial natriuretic peptide receptor 1 (NPR1, ANPRA, K12323) [EC 4.6.1.2]: human NPR1
  atrial natriuretic peptide receptor 2 (NPR2, ANPRB, K12324) [EC 4.6.1.2]: human NPR2
  atrial natriuretic peptide clearance receptor (NPR3, K12325): human NPR3
  calcitonin (CALC, K12332): human CALCA, CALCB
  natriuretic peptide A (NPPA, K12334): human NPPA
  natriuretic peptide B (NPPB, K12335): human NPPB
  natriuretic peptide C (NPPC, K12336): human NPPC
  nitric-oxide synthase, brain (NOS1, K13240) [EC 1.14.13.39]: human NOS1
  bone morphogenetic protein receptor type-1B (BMPR1B, ALK6, K13578) [EC 2.7.11.30]: human BMPR1B
  gastrin (GAST, K13768): human GAST
  insulin-like growth factor 2 (IGF2, K13769): human IGF2
  solute carrier family 40 (iron-regulated transporter), member 1 (SLC40A1, FPN1, K14685): human SLC40A1
  hephaestin (HEPH, K14735) [EC 1.16.3.1]: human HEPHL1, HEPH
  proenkephalin B (prodynorphin) (PDYN, PENKB, K15840): human PDYN
  insulin receptor substrate 1 (IRS1, K16172): human IRS1
  mothers against decapentaplegic homolog 5 (SMAD5, K16790): human SMAD5
  mothers against decapentaplegic homolog 9 (SMAD9, SMAD8, K16791): human SMAD9
  insulin receptor substrate 3 (IRS3, K17445)
  insulin receptor substrate 4 (IRS4, K17446): human IRS4
  type II thyroxine 5'-deiodinase (DIO2, K17904) [EC 1.21.99.4]: human DIO2
  proenkephalin A (PENK, K18832): human PENK
  cGMP-dependent protein kinase 2 (PRKG2, K19477) [EC 2.7.11.12]: human PRKG2
  parathyroid hormone-related hormone (PTHLH, PTHRP, K22608): human PTHLH
  hepcidin (HAMP, K23106): human HAMP
  urocortin (UCN, K23142): human UCN
  guanylate cyclase activator 2 (GUCA2, K25556): human GUCA2A, GUCA2B
  prepronociceptin (PNOC, K25696): human PNOC

[Compounds]
  L-Noradrenaline (C00547)
  3',5'-Cyclic AMP (C00575)
  L-Adrenaline (C00788)
  3',5'-Cyclic GMP (C00942)
  Estradiol-17beta (C00951)
  Thyroxine (C01829)
  Corticotropin (C02017)
  beta-Endorphin (C02210)
  Triiodothyronine (C02465)
  alpha-Melanotropin (C02758)
  Dopamine (C03758)
  Fe2+ (C14818)
  Fe3+ (C14819)
  Urodilatin (C16000)
  Glucagon-like peptide 1 (C16048)
  Calcitonin gene-related peptide 1 (C16125)
  Calcitonin gene-related peptide 2 (C16126)
  beta-Melanotropin (C16136)
  gamma-Melanotropin (C16137)

[Related pathways]
  Calcium signaling pathway (map04020)
  cAMP signaling pathway (map04024)
  JAK-STAT signaling pathway (map04630)

[References]
  Trubacova R et al. Biochemical and physiological insights into TRH receptor-mediated signaling. Front Cell Dev Biol 10:981452 (2022) doi:10.3389/fcell.2022.981452
  Velez EJ and Unniappan S. A Comparative Update on the Neuroendocrine Regulation of Growth Hormone in Vertebrates. Front Endocrinol (Lausanne) 11:614981 (2020) doi:10.3389/fendo.2020.614981
  Kumar U. Somatostatin and Somatostatin Receptors in Tumour Biology. Int J Mol Sci 25:ijms25010436 (2023) doi:10.3390/ijms25010436
  Kahnamouyi S et al. The role of mitogen-activated protein kinase-extracellular receptor kinase pathway in female fertility outcomes: a focus on pituitary gonadotropins  regulation. Ther Adv Endocrinol Metab 9:209-215 (2018) doi:10.1177/2042018818772775
  Deussing JM and Chen A. The Corticotropin-Releasing Factor Family: Physiology of the Stress Response. Physiol Rev 98:2225-2286 (2018) doi:10.1152/physrev.00042.2017
  Li Y et al. Molecular mechanism of prolactin-releasing peptide recognition and signaling via its G protein-coupled receptor. Cell Discov 10:91 (2024) doi:10.1038/s41421-024-00724-6
  Wang C et al. The Orexin/Receptor System: Molecular Mechanism and Therapeutic Potential for Neurological Diseases. Front Mol Neurosci 11:220 (2018) doi:10.3389/fnmol.2018.00220
  Bencze J et al. The Melanin-concentrating Hormone System in Human, Rodent and Avian Brain. Open Med (Wars) 13:264-269 (2018) doi:10.1515/med-2018-0040
  Lin YT and Hsu KS. Oxytocin receptor signaling in the hippocampus: Role in regulating neuronal excitability, network oscillatory activity, synaptic plasticity and social  memory. Prog Neurobiol 171:1-14 (2018) doi:10.1016/j.pneurobio.2018.10.003
  Perisic M et al. Oxytocin and vasopressin signaling in health and disease. Trends Biochem Sci 49:361-377 (2024) doi:10.1016/j.tibs.2024.01.010
  Che T and Roth BL. Molecular basis of opioid receptor signaling. Cell 186:5203-5219 (2023) doi:10.1016/j.cell.2023.10.029
  Jing L and Zhang Q. Intrathyroidal feedforward and feedback network regulating thyroid hormone synthesis and secretion. Front Endocrinol (Lausanne) 13:992883 (2022) doi:10.3389/fendo.2022.992883
  Hu B et al. A Balanced Act: The Effects of GH-GHR-IGF1 Axis on Mitochondrial Function. Front Cell Dev Biol 9:630248 (2021) doi:10.3389/fcell.2021.630248
  Gloaguen P et al. Mapping the follicle-stimulating hormone-induced signaling networks. Front Endocrinol (Lausanne) 2:45 (2011) doi:10.3389/fendo.2011.00045
  Johnson GP and Jonas KC. Mechanistic insight into how gonadotropin hormone receptor complexes direct signalingdagger. Biol Reprod 102:773-783 (2020) doi:10.1093/biolre/ioz228
  Wu CS et al. The multifunctional human ocular melanocortin system. Prog Retin Eye Res 95:101187 (2023) doi:10.1016/j.preteyeres.2023.101187
  Standing D et al. Prolactin receptor signaling: A novel target for cancer treatment - Exploring anti-PRLR signaling strategies. Front Endocrinol (Lausanne) 13:1112987 (2022) doi:10.3389/fendo.2022.1112987
  Mendoza A and Hollenberg AN. New insights into thyroid hormone action. Pharmacol Ther 173:135-145 (2017) doi:10.1016/j.pharmthera.2017.02.012
  Gupta P et al. Building the case for the calcitonin receptor as a viable target for the treatment of glioblastoma. Ther Adv Med Oncol 12:1758835920978110 (2020) doi:10.1177/1758835920978110
  Lombardi G et al. Physical Activity-Dependent Regulation of Parathyroid Hormone and Calcium-Phosphorous Metabolism. Int J Mol Sci 21:ijms21155388 (2020) doi:10.3390/ijms21155388
  Mani I and Pandey KN. Emerging concepts of receptor endocytosis and concurrent intracellular signaling: Mechanisms of guanylyl cyclase/natriuretic peptide receptor-A activation and  trafficking. Cell Signal 60:17-30 (2019) doi:10.1016/j.cellsig.2019.03.022
  Perez DM. alpha(1)-Adrenergic Receptors in Neurotransmission, Synaptic Plasticity, and Cognition. Front Pharmacol 11:581098 (2020) doi:10.3389/fphar.2020.581098
  Feng Y and Lu Y. Immunomodulatory Effects of Dopamine in Inflammatory Diseases. Front Immunol 12:663102 (2021) doi:10.3389/fimmu.2021.663102
  Colin M et al. The AT(1)/AT(2) Receptor Equilibrium Is a Cornerstone of the Regulation of the Renin Angiotensin System beyond the Cardiovascular System. Molecules 28:molecules28145481 (2023) doi:10.3390/molecules28145481
  Bogdan AR et al. Regulators of Iron Homeostasis: New Players in Metabolism, Cell Death, and Disease. Trends Biochem Sci 41:274-86 (2016) doi:10.1016/j.tibs.2015.11.012
  Rajoria B et al. IGF-1 Stimulates Glycolytic ATP Production in MCF-7L Cells. Int J Mol Sci 24:ijms241210209 (2023) doi:10.3390/ijms241210209
  Arneth B et al. Metabolomics of Type 1 and Type 2 Diabetes. Int J Mol Sci 20:ijms20102467 (2019) doi:10.3390/ijms20102467
  Kajani S et al. Hepatic glucagon action: beyond glucose mobilization. Physiol Rev 104:1021-1060 (2024) doi:10.1152/physrev.00028.2023
  Silvestro M et al. Migraine Treatment: Towards New Pharmacological Targets. Int J Mol Sci 24:ijms241512268 (2023) doi:10.3390/ijms241512268
  Elliott S et al. Progress in detecting cell-surface protein receptors: the erythropoietin receptor example. Ann Hematol 93:181-92 (2014) doi:10.1007/s00277-013-1947-2
  van Loenen MR et al. Ghrelin as a prominent endocrine factor in stress-induced obesity. Nutr Neurosci 25:1413-1424 (2022) doi:10.1080/1028415X.2020.1863740
  Zeng Q et al. Gastrin, Cholecystokinin, Signaling, and Biological Activities in Cellular Processes. Front Endocrinol (Lausanne) 11:112 (2020) doi:10.3389/fendo.2020.00112
  Takei Y. Evolution of the membrane/particulate guanylyl cyclase: From physicochemical sensors to hormone receptors. Gen Comp Endocrinol 315:113797 (2022) doi:10.1016/j.ygcen.2021.113797
  Seino Y et al. GIP and GLP-1, the two incretin hormones: Similarities and differences. J Diabetes Investig 1:8-23 (2010) doi:10.1111/j.2040-1124.2010.00022.x
  Langer I et al. Signal Transduction by VIP and PACAP Receptors. Biomedicines 10:406 (2022) doi:10.3390/biomedicines10020406
  Kitazawa T and Kaiya H. Motilin Comparative Study: Structure, Distribution, Receptors, and Gastrointestinal Motility. Front Endocrinol (Lausanne) 12:700884 (2021) doi:10.3389/fendo.2021.700884
  Cate RL. Anti-Mullerian Hormone Signal Transduction involved in Mullerian Duct Regression. Front Endocrinol (Lausanne) 13:905324 (2022) doi:10.3389/fendo.2022.905324
  Rettberg JR et al. Estrogen: a master regulator of bioenergetic systems in the brain and body. Front Neuroendocrinol 35:8-30 (2014) doi:10.1016/j.yfrne.2013.08.001
  Prossnitz ER and Barton M. The G protein-coupled oestrogen receptor GPER in health and disease: an update. Nat Rev Endocrinol 19:407-424 (2023) doi:10.1038/s41574-023-00822-7
  Roy B and Palaniyandi SS. Tissue-specific role and associated downstream signaling pathways of adiponectin. Cell Biosci 11:77 (2021) doi:10.1186/s13578-021-00587-4
  Liu J et al. Leptin signaling and leptin resistance. Med Rev (2021) 2:363-384 (2022) doi:10.1515/mr-2022-0017
  Kuter DJ. Treatment of chemotherapy-induced thrombocytopenia in patients with non-hematologic malignancies. Haematologica 107:1243-1263 (2022) doi:10.3324/haematol.2021.279512
  PubMed ids linked to this entry: 22666216, 23994581, 24337485, 24843404, 26725301, 28174093, 29977499, 29992190, 30002617, 30109816, 30359747, 30951863, 31109071, 35203615, 35642485, 35721723, 36147745, 36187113, 36714582, 37193881, 37217094, 37373357, 37513355, 37569648, 37724323, 37995655, 38203605, 38300523, 38418338, 39223120, 31882999, 32210918, 32751307, 33117176, 33373270, 33425026, 33708174, 33816476, 33897712, 33902691, 33957096, 34497583
